BCL2A1 (BCL2-related protein A1)
Signalling relations curated in SPIKE. Organism: Homo sapiens.

Member of: BCL2-fam (family)
Upstream: BCL2L11 inhibits (-) BCL2A1 by physical interaction [Chen 2005, PMID 15694340]
Upstream: BBC3 inhibits (-) BCL2A1 by physical interaction [Chen 2005, PMID 15694340]
Upstream: PMAIP1 inhibits (-) BCL2A1 by physical interaction [Chen 2005, PMID 15694340]
Upstream: MYC inhibits (-) BCL2A1 by transcription regulation. MYC putative target genes [Zeller 2006, PMID 17093053]
Upstream: FOXL2 activates (+) BCL2A1 by transcription regulation [Batista 2007, PMID 17360647] [Benayoun 2009, PMID 19010791]
Upstream: NFkB activates (+) BCL2A1 by transcription regulation [Zong WX 1999, PMID 10049353]
Interacts with: NR4A1 (IP) [PMID 18835031]; BAD (IP) [PMID 16189514]; BID (IP) [PMID 16189514]; BIK (IP) [PMID 16189514]; BBC3 (Y2H) [PMID 16697956, 17145710]; GRB2 (IP) [PMID 16189514]; BAK1 (IP) [PMID 16189514]; BCL2L11 (Y2H) [PMID 16697956, 17145710]; BAX (IP) [PMID 16189514]